Reaction: (1R,6R)-1,2,5,5a,6,7-hexahydrophenazine-1,6-dicarboxylate (MNXM1372573) + H(+) (MNXM1) + 2 H2O (WATER) = 2 (1R,6S)-6-amino-5-oxocyclohex-2-ene-1-carboxylate (MNXM4158)
Mass and charge balanced.
Compounds:
- (1R,6R)-1,2,5,5a,6,7-hexahydrophenazine-1,6-dicarboxylate (MNXM1372573; seedM:cpd23680), C14H13N2O4, charge -1, SMILES O=C([O-])C1=CC=CC2=C1NC1CC=C[C@@H](C(=O)[O-])[C@@H]1[NH2+]2
- H(+) (MNXM1; mnx:PROTON), H, charge 1, SMILES [H+]
- H2O (WATER; mnx:WATER), H2O, charge 0, SMILES [H]O[H]
- (1R,6S)-6-amino-5-oxocyclohex-2-ene-1-carboxylate (MNXM4158; chebi:60862), C7H9NO3, charge 0, SMILES [NH3+][C@@H]1C(=O)CC=C[C@H]1C(=O)[O-]

The same reaction in each source database:
- ModelSEED: 2 (1R,6S)-6-Amino-5-oxocyclohex-2-ene-1-carboxylate = 2 H2O + 2 H+ + (1R,6R)-1,2,5,5a,6,7-hexahydrophenazine-1,6-dicarboxylate

Names: (1R,6R)-1,2,5,5a,6,7-hexahydrophenazine-1,6-dicarboxylate synthase; RXN-9034.c
EC numbers: 2.5.1.-
Source identifiers: ModelSEED rxn25317
MetaNetX MNXR196434
